Carbon fixation in photosynthetic organisms in an organism that the file does not name
Subsystem of OptFlux repository model iCyp752, a genome-scale metabolic model of an organism that the file does not name. It holds 6 reactions and 9 genes.
The model file names no subsystems; reactions are grouped by the subsystem or pathway that their identifiers have in BiGG, VMH, KEGG or MetaCyc, so a group may be only a fragment of its pathway.

1. D-Ribulose 1,5-bisphosphate carboxy-lyase (dimerizing) (rxn00018), EC 4.1.1.39
   H2O + CO2 + D-Ribulose 1,5-bisphosphate <=> 2 H+ + 2 3-Phosphoglycerate  (carboxysome)
   Genes: (PCC8801_1602) and (PCC8801_1604)

2. ATP:D-ribulose-5-phosphate 1-phosphotransferase (rxn01111), EC 2.7.1.19
   ATP + D-Ribulose5-phosphate => H+ + ADP + D-Ribulose 1,5-bisphosphate  (cytosol)
   Genes: PCC8801_3931

3. Sedoheptulose 1,7-bisphosphate D-glyceraldehyde-3-phosphate-lyase (rxn01334), EC 4.1.2.13
   Sedoheptulose 1,7-bisphosphate <=> Glycerone-phosphate + D-Erythrose4-phosphate  (cytosol)
   Genes: PCC8801_0967

4. D-Fructose 6-phosphate:D-glyceraldehyde-3-phosphate glycolaldehyde (rxn00785), EC 2.2.1.1
   D-fructose-6-phosphate + Glyceraldehyde3-phosphate <=> D-Erythrose4-phosphate + D-Xylulose5-phosphate  (cytosol)
   Genes: PCC8801_0843

5. Sedoheptulose 1,7-bisphosphate 1-phosphohydrolase (rxn01345), EC 3.1.3.37
   H2O + Sedoheptulose 1,7-bisphosphate => Phosphate + Sedoheptulose7-phosphate  (cytosol)
   Genes: (PCC8801_0430) or (PCC8801_3646)

6. D-Fructose-6-phosphate D-erythrose-4-phosphate-lyase (rxn00548), EC 4.1.2.22
   Phosphate + D-fructose-6-phosphate => H2O + D-Erythrose4-phosphate + Acetylphosphate  (cytosol)
   Genes: PCC8801_1677 or PCC8801_2503